Relations of Homo sapiens AURKC in HumanCyc, through Pathway Commons
The pairs below are inferred automatically from reactions and complexes. Any citations are for those, not for the pair itself.

AURKC catalyses a step that follows the step catalysed by OGA [PMID 11788610].